Kinetic measurements of one enzymatic reaction
Homo sapiens:
  forward direction; rate law Michaelis-Menten; recombinant; pH 7.5; concentration(Na+) 0.1 M, Km(4-Methyl-2-oxopentanoate) 0.000209 ± 2.7e-05 M

Reaction: 4-Methyl-2-oxopentanoate + Na+ <-> Na+ + 4-Methyl-2-oxopentanoate (SABIO-RK)